MNXR197445: 6,3-dihydroxy-2-pyridinone hydrolase

Reaction: 2-oxoglutaramate + H(+) = 2,3,6-trihydroxypyridine + H2O
Mass and charge balanced.
Compounds:
- 2-oxoglutaramate (MNXM1091725; chebi:16769), C5H6NO4, charge -1, SMILES NC(=O)CCC(=O)C(=O)[O-]
- H(+) (MNXM1; mnx:PROTON), H, charge 1, SMILES [H+]
- 2,3,6-trihydroxypyridine (MNXM1364773; chebi:16683), C5H5NO3, charge 0, SMILES OC1=NC(O)=C(O)C=C1
- H2O (WATER; mnx:WATER), H2O, charge 0, SMILES [H]O[H]

The same reaction in each source database:
- MetaCyc RXN-13071 (6,3-dihydroxy-2-pyridinone hydrolase): 6,3-dihydroxy-2-pyridinone + H2O => 2-oxoglutaramate
